NLE1
Organism: Homo sapiens
Identifier: Q9NVX2
Protein name: Notchless protein homolog 1

Regulation collected from pathway and interaction resources:
ATM (Serine-protein kinase ATM) acts on NLE1 [SPIKE; PMID 17525332]
Binding partners, no direction known: EWSR1 [HPRD, SPIKE; PMID 16189514, 16713569]

Intercellular roles and location: intracellular